Reaction catalysed:
- L-cystine + 2 glutathione = glutathione disulfide + 2 L-cysteine
Rhea reactions: L-cystine + 2 glutathione = glutathione disulfide + 2 L-cysteine (RHEA:12613)

This is EC 1.8.4.4, glutathione--cystine transhydrogenase.
Class: Oxidoreductases (EC 1.-.-.-) > Acting on a sulfur group of donors (EC 1.8.-.-) > With a disulfide as acceptor (EC 1.8.4.-)
